KCTD6: innate immunity interactions
Curated in InnateDB. Organism: Homo sapiens.

- ACTN3 interacts with KCTD6 (physical association). two hybrid, PMID 25416956
- KCTD6 interacts with ACTN1 (physical association). two hybrid, PMID 25416956